Ortholog: adenine-specific DNA-methyltransferase
KEGG ortholog K07316
Symbol: mod
EC: 2.1.1.72

Functional classification:
  KEGG Orthology (KO) > Brite Hierarchies > Protein families: signaling and cellular processes > Prokaryotic defense system
  Enzymes > 2. Transferases > 2.1  Transferring one-carbon groups > 2.1.1  Methyltransferases > 2.1.1.72  site-specific DNA-methyltransferase (adenine-specific)
  Prokaryotic defense system > Restriction and modification system (R-M system) > Type III R-M system

Cross-references:
  COG: COG2189
  GO: 0009007

References:
  Rao DN et al. Type III restriction-modification enzymes: a historical perspective. Nucleic Acids Res 42:45-55 (2014) doi:10.1093/nar/gkt616
  Dartois V et al. Sequence of the Salmonella typhimurium StyLT1 restriction-modification genes: homologies with EcoP1 and EcoP15 type-III R-M systems and presence of helicase domains. Gene 127:105-10 (1993) PMID:8387444
